Organism: Homo sapiens
Location: perinuclear region; Isoform 5:Cytoplasm
General function: Involved in identical protein binding
Specific function: Required for translocation of GLUT4 to the plasma membrane in response to insulin signaling. Required to coordinate membrane tubulation with reorganization of the actin cytoskeleton during endocytosis. Binds to lipids such as phosphatidylinositol 4,5-bisphosphate and phosphatidylserine and promotes membrane invagination and the formation of tubules. Also promotes CDC42-induced actin polymerization by recruiting WASL/N- WASP which in turn activates the Arp2/3 complex. Actin polymerization may promote the fission of membrane tubules to form endocytic vesicles. Required for the formation of podosomes, actin-rich adhesion structures specific to monocyte-derived cells. May be required for the lysosomal retention of FASLG/FASL
Domains: SH3_1 (PF00018), FCH (PF00611)

## Associated metabolites
Guanosine triphosphate; PS(16:0/16:0); PS(18:0/18:1(9Z)); PS(18:0/20:0); PS(18:0/20:4(8Z,11Z,14Z,17Z)); PS(18:0/22:5(7Z,10Z,13Z,16Z,19Z)); PS(18:0/22:6(4Z,7Z,10Z,13Z,16Z,19Z)); PS(14:0/14:0); PS(14:0/14:1(9Z)); PS(14:0/16:0); PS(14:0/16:1(9Z)); PS(14:0/18:0); PS(14:0/18:1(9Z)); PS(14:0/18:2(9Z,12Z)); PS(14:0/18:3(9Z,12Z,15Z)); PS(14:0/20:3(8Z,11Z,14Z)); PS(14:0/20:4(5Z,8Z,11Z,14Z)); PS(14:0/22:6(4Z,7Z,10Z,13Z,16Z,19Z)); PS(14:1(9Z)/14:0); PS(14:1(9Z)/14:1(9Z)); PS(14:1(9Z)/16:0); PS(14:1(9Z)/16:1(9Z)); PS(14:1(9Z)/18:0); PS(14:1(9Z)/18:1(9Z)); PS(14:1(9Z)/18:2(9Z,12Z)); PS(14:1(9Z)/18:3(9Z,12Z,15Z)); PS(14:1(9Z)/20:3(8Z,11Z,14Z)); PS(14:1(9Z)/20:4(5Z,8Z,11Z,14Z)); PS(14:1(9Z)/22:6(4Z,7Z,10Z,13Z,16Z,19Z)); PS(16:0/14:0); PS(16:0/14:1(9Z)); PS(16:0/16:1(9Z)); PS(16:0/18:0); PS(16:0/18:1(9Z)); PS(16:0/18:2(9Z,12Z)); PS(16:0/18:3(9Z,12Z,15Z)); PS(16:0/20:3(8Z,11Z,14Z)); PS(16:0/20:4(5Z,8Z,11Z,14Z)); PS(16:0/22:6(4Z,7Z,10Z,13Z,16Z,19Z)); PS(16:1(9Z)/14:0); PS(16:1(9Z)/14:1(9Z)); PS(16:1(9Z)/16:0); PS(16:1(9Z)/16:1(9Z)); PS(16:1(9Z)/18:0); PS(16:1(9Z)/18:1(9Z)); PS(16:1(9Z)/18:2(9Z,12Z)); PS(16:1(9Z)/18:3(9Z,12Z,15Z)); PS(16:1(9Z)/20:3(8Z,11Z,14Z)); PS(16:1(9Z)/20:4(5Z,8Z,11Z,14Z)); PS(16:1(9Z)/22:6(4Z,7Z,10Z,13Z,16Z,19Z)); PS(18:0/14:0); PS(18:0/14:1(9Z)); PS(18:0/16:0); PS(18:0/16:1(9Z)); PS(18:0/18:0); PS(18:0/18:2(9Z,12Z)); PS(18:0/18:3(9Z,12Z,15Z)); PS(18:0/20:3(8Z,11Z,14Z)); PS(18:0/20:4(5Z,8Z,11Z,14Z)); PS(18:1(9Z)/14:0); PS(18:1(9Z)/14:1(9Z)); PS(18:1(9Z)/16:0); PS(18:1(9Z)/16:1(9Z)); PS(18:1(9Z)/18:0); PS(18:1(9Z)/18:1(9Z)); PS(18:1(9Z)/18:2(9Z,12Z)); PS(18:1(9Z)/18:3(9Z,12Z,15Z)); PS(18:1(9Z)/20:3(8Z,11Z,14Z)); PS(18:1(9Z)/20:4(5Z,8Z,11Z,14Z)); PS(18:1(9Z)/22:6(4Z,7Z,10Z,13Z,16Z,19Z)); PS(18:2(9Z,12Z)/14:0); PS(18:2(9Z,12Z)/14:1(9Z)); PS(18:2(9Z,12Z)/16:0); PS(18:2(9Z,12Z)/16:1(9Z)); PS(18:2(9Z,12Z)/18:0); PS(18:2(9Z,12Z)/18:1(9Z)); PS(18:2(9Z,12Z)/18:2(9Z,12Z)); PS(18:2(9Z,12Z)/18:3(9Z,12Z,15Z)); PS(18:2(9Z,12Z)/20:3(8Z,11Z,14Z)); PS(18:2(9Z,12Z)/20:4(5Z,8Z,11Z,14Z)); PS(18:2(9Z,12Z)/22:6(4Z,7Z,10Z,13Z,16Z,19Z)); PS(18:3(9Z,12Z,15Z)/14:0); PS(18:3(9Z,12Z,15Z)/14:1(9Z)); PS(18:3(9Z,12Z,15Z)/16:0); PS(18:3(9Z,12Z,15Z)/16:1(9Z)); PS(18:3(9Z,12Z,15Z)/18:0); PS(18:3(9Z,12Z,15Z)/18:1(9Z)); PS(18:3(9Z,12Z,15Z)/18:2(9Z,12Z)); PS(18:3(9Z,12Z,15Z)/18:3(9Z,12Z,15Z)); PS(18:3(9Z,12Z,15Z)/20:3(8Z,11Z,14Z)); PS(18:3(9Z,12Z,15Z)/20:4(5Z,8Z,11Z,14Z)); PS(18:3(9Z,12Z,15Z)/22:6(4Z,7Z,10Z,13Z,16Z,19Z)); PS(20:3(8Z,11Z,14Z)/14:0); PS(20:3(8Z,11Z,14Z)/14:1(9Z)); PS(20:3(8Z,11Z,14Z)/16:0); PS(20:3(8Z,11Z,14Z)/16:1(9Z)); PS(20:3(8Z,11Z,14Z)/18:0); PS(20:3(8Z,11Z,14Z)/18:1(9Z)); PS(20:3(8Z,11Z,14Z)/18:2(9Z,12Z)); PS(20:3(8Z,11Z,14Z)/18:3(9Z,12Z,15Z)); PS(20:3(8Z,11Z,14Z)/20:3(8Z,11Z,14Z)); PS(20:3(8Z,11Z,14Z)/20:4(5Z,8Z,11Z,14Z)); PS(20:3(8Z,11Z,14Z)/22:6(4Z,7Z,10Z,13Z,16Z,19Z)); PS(20:4(5Z,8Z,11Z,14Z)/14:0); PS(20:4(5Z,8Z,11Z,14Z)/14:1(9Z)); PS(20:4(5Z,8Z,11Z,14Z)/16:0); PS(20:4(5Z,8Z,11Z,14Z)/16:1(9Z)); PS(20:4(5Z,8Z,11Z,14Z)/18:0); PS(20:4(5Z,8Z,11Z,14Z)/18:1(9Z)); PS(20:4(5Z,8Z,11Z,14Z)/18:2(9Z,12Z)); PS(20:4(5Z,8Z,11Z,14Z)/18:3(9Z,12Z,15Z)); PS(20:4(5Z,8Z,11Z,14Z)/20:3(8Z,11Z,14Z)); PS(20:4(5Z,8Z,11Z,14Z)/20:4(5Z,8Z,11Z,14Z)); PS(20:4(5Z,8Z,11Z,14Z)/22:6(4Z,7Z,10Z,13Z,16Z,19Z)); PS(22:6(4Z,7Z,10Z,13Z,16Z,19Z)/14:0); PS(22:6(4Z,7Z,10Z,13Z,16Z,19Z)/14:1(9Z)); PS(22:6(4Z,7Z,10Z,13Z,16Z,19Z)/16:0); PS(22:6(4Z,7Z,10Z,13Z,16Z,19Z)/16:1(9Z)); PS(22:6(4Z,7Z,10Z,13Z,16Z,19Z)/18:0); PS(22:6(4Z,7Z,10Z,13Z,16Z,19Z)/18:1(9Z)); PS(22:6(4Z,7Z,10Z,13Z,16Z,19Z)/18:2(9Z,12Z)); PS(22:6(4Z,7Z,10Z,13Z,16Z,19Z)/18:3(9Z,12Z,15Z)); PS(22:6(4Z,7Z,10Z,13Z,16Z,19Z)/20:3(8Z,11Z,14Z)); PS(22:6(4Z,7Z,10Z,13Z,16Z,19Z)/20:4(5Z,8Z,11Z,14Z)); PS(22:6(4Z,7Z,10Z,13Z,16Z,19Z)/22:6(4Z,7Z,10Z,13Z,16Z,19Z))

## References
PMID 14702039, PMID 15489334, PMID 18669648, PMID 17081983, PMID 18187866, PMID 18088087, PMID 19413330, PMID 15057824, PMID 15047863, PMID 7776974, PMID 9210375, PMID 12054674, PMID 16343437, PMID 11294612, PMID 10713100, PMID 11069762, PMID 11691828, PMID 11431473, PMID 12456510, PMID 12604778, PMID 16326391, PMID 16318909, PMID 16630611

Protein: Cdc42-interacting protein 4 (gene TRIP10, UniProt Q15642, HMDBP08328, locus 19p13.3); also called Protein Felic, Salt tolerant protein, TR-interacting protein 10, TRIP-10, Thyroid receptor-interacting protein 10, hSTP